mlnl (ZFIN:ZDB-GENE-091204-289)
Organism: Danio rerio
Type: Gene Ontology causal activity model

Annotated activities:
- mlnl acts causally upstream of or within calcium ion export across plasma membrane [genetic interaction: PMID 28242309]
- mlnl has motilin receptor binding [direct assay: PMID 23500008]